MNXR133344: reaction in the MetaNetX namespace

Reaction: Reduced electron-transferring flavoprotein (MNXM162270) + trans-2,trans-9,trans-12-Octadecatrienoyl-CoA (MNXM169269) = Electron-transferring flavoprotein (MNXM2228) + (9Z,12Z)-octadecadienoyl-CoA (MNXM735506)
Not balanced or not checked.
Compounds:
- Reduced electron-transferring flavoprotein (MNXM162270; keggC:C04570)
- trans-2,trans-9,trans-12-Octadecatrienoyl-CoA (MNXM169269; sabiorkM:21392)
- Electron-transferring flavoprotein (MNXM2228; keggC:C04253)
- (9Z,12Z)-octadecadienoyl-CoA (MNXM735506; chebi:57383), C39H62N7O17P3S, charge -4, SMILES CCCCC/C=C\C/C=C\CCCCCCCC(=O)SCCNC(=O)CCNC(=O)[C@H](O)C(C)(C)COP(=O)([O-])OP(=O)([O-])OC[C@H]1O[C@@H](N2C=NC3=C2N=CN=C3N)[C@H](O)[C@@H]1OP(=O)([O-])[O-]
EC numbers: 1.3.99

The same reaction in each source database:
- SABIO-RK 7275: Linoleoyl-CoA + Electron-transferring flavoprotein = Reduced electron-transferring flavoprotein + trans-2,trans-9,trans-12-Octadecatrienoyl-CoA
